Pyridines
Homo sapiens, Comparative Toxicogenomics Database, MeSH D011725

Interactions in context:
- Pyridines binds to and results in increased activity of [CHRNA4 protein binds to CHRNB2 protein] (PMID 21962147)
